Smad3: innate immunity interactions
Curated in InnateDB. Organism: Mus musculus.

Akt1 interacts with Smad3 (physical association). coimmunoprecipitation, pro-B cell, peripheral blood, PMID 15104092
Egr1 interacts with Smad3 (physical association). anti tag coimmunoprecipitation, epithelial cell, ovary cell line, PMID 20149866
Map3k7 physically interacts with Smad3 (physical interaction). coimmunoprecipitation, kidney cell line, PMID 15911626
Smad3 interacts with Foxp3 (physical association; Foxp3 dna). chromatin immunoprecipitation assay, T cell, spleen, PMID 22991461
Smad3 interacts with Fshb (physical association; Fshb dna). electrophoretic mobility supershift assay, gonadotrophic cell, PMID 16461939; affinity chromatography technology, gonadotrophic cell, PMID 16461939
Smad3 interacts with Il23a (physical association; Il23a dna). chromatin immunoprecipitation assays, macrophage, ascites, PMID 18802055
Smad3 interacts with Irf4 (physical association). anti tag coimmunoprecipitation, epithelial cell, embryonic kidney cell line, PMID 23913959
Smad3 physically interacts with Socs3 (physical interaction; Socs3 dna). coimmunoprecipitation, macrophage, ascites, PMID 17920684
Tagln interacts with Smad3 (transcriptional regulation; Tagln dna). chromatin immunoprecipitation assay, fibroblast, embryonic fibroblast cell line, PMID 16224064